Kinetic measurements of one enzymatic reaction
Homo sapiens: alcohol dehydrogenase (EC 1.1.1.1). Source: Identification of an aldehyde dehydrogenase in the microsomes of human polymorphonuclear leukocytes that metabolizes 20-aldehyde leukotriene B4 (PMID 2549038).
  forward direction; tissue polymorphonuclear leukocyte; rate law Michaelis-Menten; pH 7.5, 37 °C; concentration(NADH) 0.0001 M, Vmax 4.167e-09 mol s^-1 g^-1, concentration(20-CHO-Leukotriene B4) 3e-07 to 6e-06 M, Km(20-CHO-Leukotriene B4) 2.7e-06 M

Reaction: NADH + H+ + 20-CHO-Leukotriene B4 <-> NAD+ + 20-OH-Leukotriene B4 (SABIO-RK)